Organism: Bos taurus
Type: enzyme
EC: 3.6.1.15
General function: Nucleotide transport and metabolism
Specific function: Has nucleotide phosphatase activity towards ATP, GTP, CTP, TTP and UTP. Hydrolyzes nucleoside diphosphates with lower efficiency

Associated metabolites:
Phosphate

Pathways:
Thiamine Metabolism (SMP0087212)

Protein: Nucleoside-triphosphatase C1orf57 homolog (gene NTPCR, UniProt Q1LZ78, BMDBP00201)